Barium
Bos taurus, Comparative Toxicogenomics Database, MeSH D001464

Interactions in context:
- Barium inhibits the reaction [KCNJ2 protein results in increased transport of Potassium] (PMID 10967048)
